Text mining of the figure suggests these Homo sapiens genes: PTH, PTHLH, PTH2R, SLC4A2, VIT, SLC26A7, SLC26A9, SST, ATP4A, HT, PC
Text mining of the figure suggests these Mus musculus genes: Pth, Pthlh, Pth2r, Slc4a2, Vit, Slc26a7, ci, Slc26a9, Sst, Atp4a, Ht, pc

Caption: Genetics-based mechanism for co-occurring pathologies in thyrogastric and APS disease. Solute carriers (SLCs) in tissues of interest and regulation involving parietal cells (PCs) are shown: parathyroid gland (orange), melanocytes (green), thyroid gland (red), pancreas (yellow) and stomach (blue), which is composed of antrum (gastrin secretion) and fundus (PC and ECL) areas. The tissue-specifically expressed gene (ATP4A) is shown in red. More widely expressed SLCs (co-expression) with variants observed in patients of the studied series are shown in blue (SLC26A7, SLC26A9, SLC4A2, and SLC9A2/A4). The non-tissue-specific expression of SLCs correlates with a monogenic model for co-occurring pathologies, as a unique genetic variant would alter the function of different tissues simultaneously. However, co-occurrence may also be explained by a pathway alteration model. PCs (blue) export H+ and parathyroid hormone 1 like hormone (PTHLH) to produce gastric acid at the stomach lumen and regulate the Ca2+ absorption pathway, respectively. H+ secretion is positively regulated by gastrin. Somatostatin (SST) negatively regulates gastrin but is also involved in insulin secretion by the pancreas. Likewise, PTHLH secretion is regulated by PTH from the parathyroid gland. Thus, variants in the PTH/PTHLH pathway deregulate PC function but would also affect Ca2+ homeostasis associated with collagen diseases.
Paper: Alterations in SLC4A2, SLC26A7 and SLC26A9 Drive Acid–Base Imbalance in Gastric Neuroendocrine Tumors and Uncover a Novel Mechanism for a Co-Occurring Polyautoimmune Scenario. Oriol Calvete, et al. Cells. 2021 Dec;10(12):3500. PMC8700745, F3
Pathway figure: Alterations in SLC4A2, SLC26A7 and SLC26A9 Drive Acid–Base Imbalance in Gastric Neuroendocrine Tumors and Uncover a Novel Mechanism for a Co-Occurring Polyautoimmune Scenario
